Curated chemical-gene interactions, Comparative Toxicogenomics Database
Organism: Mus musculus

Effects on cell and tissue processes:
- the compound results in decreased viral life cycle, in Lung (PMID 31462558)
- the compound results in decreased viral process, in Lung (PMID 31462558)

Compound: surfactin peptide (MeSH C009365)
